Organism: not recorded

Reactions catalysed:
9,14-Decaketide intermediate 1 <=> Tetracenomycin F2 + Acyl-carrier protein

Enzyme or complex: multifunctional cyclase / dehydratase / O-methyltransferase (Multifunctional cyclase-dehydratase-3-O-methyl transferase TcmN, tcmN, UniProt A0A089XH06)